Organism: Streptomycetaceae
Source: RegPrecise 3
Regulator type: Transcription factor
Genomes: Streptomyces coelicolor A3(2) (2 genes); Streptomyces griseus subsp. griseus NBRC 13350 (2 genes)
Most common sites: TGGTGATAGTTTCATTAGCACCA, TTGTTCTACTAGCATGCGAACAA

Regulated gene orthologs, most conserved first:
- SCO3812 (Transcriptional regulator, GntR family): 2 of 2 genomes (SCO3812, SGR_2259)
- SCO3813 (putative membrane protein): 2 of 2 genomes (SCO3813, SGR_2260)

Regulog: SCO3812 - Streptomycetaceae
Biological process: Multidrug efflux
Regulator family: GntR/Others
